EC 3.2.1.14: chitinase (BRENDA) (part 3 of 18)
Reaction: Random hydrolysis of N-acetyl-beta-D-glucosaminide (1->4)-beta-linkages in chitin and chitodextrins

Murao, S.; Kawada, T.; Itoh, H.; Oyama, H.; Shin, T. Purification and characterization of a novel type of chitinase from Vibrio alginolyticus TK-22 (1992), Biosci. Biotechnol. Biochem., 56, 368-369.
Organisms: Vibrio alginolyticus, Vibrio alginolyticus TK-22
Substrates and products: chitin + H2O -> N,N-diacetylchitobiose + N-acetylglucosamine (colloidal chitin; product: also chitotriose, chitotetraose, chitopentaose) [Vibrio alginolyticus, Vibrio alginolyticus TK-22]; glycol chitin + H2O -> N-acetylglucosamine + ? [Vibrio alginolyticus, Vibrio alginolyticus TK-22]
Localisation: extracellular [Vibrio alginolyticus]
Source tissue: culture filtrate [Vibrio alginolyticus]
Molecular weight: 57000 Da (gel filtration) [Vibrio alginolyticus]; 66000 Da (SDS-PAGE) [Vibrio alginolyticus]
pH optimum: 4 (first optimum) [Vibrio alginolyticus]; 9 (second optimum) [Vibrio alginolyticus]
Temperature optimum: 45 °C [Vibrio alginolyticus]
pH stability: 5-9 (stable for 20 hours) [Vibrio alginolyticus]
Thermal stability: 40 °C (stable below 40°C for 30 min) [Vibrio alginolyticus]
Purification: 22.5fold to homogeneity [Vibrio alginolyticus]

Kim, Y.I.; Baek, J.M.; Park, H.Y.; Choi, Y.D.; Kim, S.I. Isolation and characterization of cDNA clones encoding class I chitinase in suspension cultures of rice cell (1994), Biosci. Biotechnol. Biochem., 58, 1164-1166.
Organisms: Oryza sativa
Protein: L. japonica cv. Nakdongbyeo
Molecular weight: 33000 Da (estimation based on nucleotide sequence, CH16); 33600 Da (estimation based on nucleotide sequence, CH6)

Okazaki, K.; Kato, F.; Watanabe, N.; Yasuda, S.; Masui, Y.; Hayakawa, S. Purification and properties of two chitinase form Streptomyces sp J-13-3 (1995), Biosci. Biotechnol. Biochem., 59, 1586-1587.
Organisms: Streptomyces sp., Streptomyces sp. J-13-3
Substrates and products: chitin + H2O -> N,N-diacetylchitobiose + N-acetylglucosamine (colloidal and powdered chitin; product: mainly chitobiose) [Streptomyces sp., Streptomyces sp. J-13-3]; chitohexaose + H2O -> chitobiose + chitotriose (N-acetylglucosamine and chitobiose, both isoenzymes) [Streptomyces sp., Streptomyces sp. J-13-3]; chitopentaose + H2O -> chitobiose + chitotriose (product: chitobiose and N-acetylglucosamine, both isoenzymes) [Streptomyces sp., Streptomyces sp. J-13-3]; chitotetraose + H2O -> N-acetylglucosamine + chitobiose + chitotriose (chitobiose, both isoenzymes) [Streptomyces sp., Streptomyces sp. J-13-3]; ethylene glycol chitin + H2O -> ? [Streptomyces sp.]; N,N',N'',N''',N''''-pentaacetylchitopentaose + 4 H2O -> 5 N-acetyl-D-glucosamine [Streptomyces sp.]; N,N',N''-triacetylchitotriose + H2O -> N-acetylglucosamine + N,N'-diacetylchitobiose (N-acetylglucosamine and chitobiose, both isoenzymes) [Streptomyces sp., Streptomyces sp. J-13-3]
Inhibitors (-): Ag+ (both isoenzymes) [Streptomyces sp.]; antiserum (anti-Chi-A and anti-Chi-B) [Streptomyces sp.]; N-bromosuccinimide (both isoenzymes) [Streptomyces sp.]; N-Chlorosuccinimide (both isoenzymes) [Streptomyces sp.]
KM: 0.14 mM for N,N',N'',N''',N''''-pentaacetylchitopentaose (Chi-B) [Streptomyces sp.]; 0.16 mM for N,N',N'',N''',N''''-pentaacetylchitopentaose (Chi-A) [Streptomyces sp.]
Specific activity: 4.78 µmol/min/mg (chitopentaose, Chi-B) [Streptomyces sp.]; 5.14 µmol/min/mg (chitopentaose, Chi-A) [Streptomyces sp.]
Molecular weight: 31000 Da (both isoenzymes, SDS-PAGE) [Streptomyces sp.]; 32500 Da (both isoenzymes, gel filtration) [Streptomyces sp.]
pH optimum: 6 (both isoenzymes) [Streptomyces sp.]
Temperature optimum: 45 °C (both isoenzymes) [Streptomyces sp.]
pH stability: 3-7 (Chi-B) [Streptomyces sp.]; 4-6 (Chi-A) [Streptomyces sp.]
Thermal stability: 45 °C (stable up to 45°C for 10 min, both isoenzymes) [Streptomyces sp.]; 65 °C (complete inactivation) [Streptomyces sp.]
Purification: Chi-A 12.5fold, Chi-B 11.7fold [Streptomyces sp.]

Ueda, M.; Fujiwara, A.; Kawaguchi, T.; Arai, M. Purification and some properties of six chitinases from Aeromonas sp. No. 10S-24 (1995), Biosci. Biotechnol. Biochem., 59, 2162-2164.
Organisms: Aeromonas sp., Aeromonas sp. 10S-24
Protein: 10S-24 [Aeromonas sp., Aeromonas sp. 10S-24]
Localisation: extracellular [Aeromonas sp.]
Source tissue: culture filtrate [Aeromonas sp.]
Post-translational modification: glycoprotein (isoenzymes 3 and 8) [Aeromonas sp.]
Subunits: x * 89000, SDS-PAGE, isoenzyme 3 [Aeromonas sp.]; x * 104000, SDS-PAGE, isoenzyme 7 [Aeromonas sp.]; x * 112000, SDS-PAGE, isoenzyme 1 [Aeromonas sp.]; x * 120000, SDS-PAGE, isoenzyme 6 [Aeromonas sp.]; x * 117000, SDS-PAGE, isoenzymes 4, 5 and 8 [Aeromonas sp.]; x * 115000, SDS-PAGE, isoenzyme 2 [Aeromonas sp.]
Molecular weight: 89000 Da (x * 89000, SDS-PAGE, isoenzyme 3) [Aeromonas sp.]; 104000 Da (x * 104000, SDS-PAGE, isoenzyme 7) [Aeromonas sp.]; 112000 Da (x * 112000, SDS-PAGE, isoenzyme 1) [Aeromonas sp.]; 115000 Da (x * 115000, SDS-PAGE, isoenzyme 2) [Aeromonas sp.]; 117000 Da (x * 117000, SDS-PAGE, isoenzymes 4, 5 and 8) [Aeromonas sp.]; 120000 Da (x * 120000, SDS-PAGE, isoenzyme 6) [Aeromonas sp.]
pH optimum: 3.5-4 (isoenzymes 3 and 4) [Aeromonas sp.]; 4 (isoenzymes 1,2,5,7, and 8) [Aeromonas sp.]; 4-4.5 (isoenzyme 6) [Aeromonas sp.]
Temperature optimum: 50 °C (isoenzymes 1 and 3-8) [Aeromonas sp.]; 60 °C (isoenzyme 2) [Aeromonas sp.]
pH stability: 4-9 (isoenzymes 1 and 3-8, stable for 30 min at 37°C) [Aeromonas sp.]; 5-9 (isoenzyme 2 stable for 30 min at 37°C) [Aeromonas sp.]
Thermal stability: 45 °C (isoenzyme 2, stable for 15 min at pH 6) [Aeromonas sp.]; 50 °C (isoenzymes 1 and 3-8, stable for 15 min at pH 6) [Aeromonas sp.]
Purification: isoenzymes 3-8 purified to homogeneity [Aeromonas sp.]

Otha, M.; Yamagami, T.; Funatsu, G. Purification and characterization of two chitinases form the leaves of pokeweed (Phytolacca americana) (1995), Biosci. Biotechnol. Biochem., 59, 656-661.
Organisms: Phytolacca americana
Protein: pokeweed
Substrates and products: cell wall + H2O -> chitin oligosaccharides (PLC-B hydrolyses Micrococcus lysodeikticus cell wall); chitin + H2O -> N,N-diacetylchitobiose + N-acetylglucosamine (colloidal chitin); chitohexaose + H2O -> chitobiose + chitotriose (PLC-A and PLC-B; product: PLC-B N-acetylglucosamine, chitobiose and chitotetraose only); chitopentaose + H2O -> chitobiose + chitotriose (PLC-A, PLC-B; product: PLC-B chitotetraose and N-acetylglucosamine only); chitotetraose + H2O -> N-acetylglucosamine + chitobiose + chitotriose (PLC-A; product: chitobiose only); glycol chitin + H2O -> N-acetylglucosamine + ?
Specific activity: 1120 µmol/min/mg (isoenzyme PLC-B); 1546 µmol/min/mg (isoenzyme PLC-A)
Subunits: x * 25000, SDS-PAGE in presence of beta-mercaptoethanol, PLC-A,x * 29000, SDS-PAGE in presence of beta-mercaptoethanol, PLC-B
Molecular weight: 25000 Da (x * 25000, SDS-PAGE in presence of beta-mercaptoethanol, PLC-A,x * 29000, SDS-PAGE in presence of beta-mercaptoethanol, PLC-B); 29000 Da (x * 25000, SDS-PAGE in presence of beta-mercaptoethanol, PLC-A,x * 29000, SDS-PAGE in presence of beta-mercaptoethanol, PLC-B)
pH optimum: 3 (PLC-B, also active peak at pH 7); 4.5 (PLC-A)
pH stability: 5-8 (PLC-B is more stable than PLC-A)
Thermal stability: 40 °C (stable below 40°C); 70 °C (PLC-B completely inactivated); 80 °C (PLC-A completely inactivated)
Purification: both isoenzymes purified to homogeneity
Names used: PLC-A; PLC-B

Bhushan, B. Production and characterization of a thermostable chitinase from a new alkalophilic Bacillus sp. BG-11 (2000), J. Appl. Microbiol., 88, 800-808.
Organisms: Bacillus sp. (in: Bacteria), Bacillus sp. (in: Bacteria) BG-11
Protein: BG-11 [Bacillus sp. (in: Bacteria), Bacillus sp. (in: Bacteria) BG-11]
Substrates and products: chitin + H2O -> N,N-diacetylchitobiose + N-acetylglucosamine (swollen chitin; product: N-acetylglucosamine only) [Bacillus sp. (in: Bacteria), Bacillus sp. (in: Bacteria) BG-11]
Inhibitors (-): chitobiose [Bacillus sp. (in: Bacteria)]; chitotriose [Bacillus sp. (in: Bacteria)]; D-galactosamine [Bacillus sp. (in: Bacteria)]; D-glucosamine [Bacillus sp. (in: Bacteria)]; N-acetylglucosamine [Bacillus sp. (in: Bacteria)]
KM: 54.29 mM for chitin (in N-acetylglucasmine equivalents) [Bacillus sp. (in: Bacteria)]
Subunits: x * 41000, SDS-PAGE [Bacillus sp. (in: Bacteria)]
Molecular weight: 41000 Da (x * 41000, SDS-PAGE) [Bacillus sp. (in: Bacteria)]
pH optimum: 7.5-9 (immobilized chitinase) [Bacillus sp. (in: Bacteria)]
pH range: 3-4 (immobilized chitinase) [Bacillus sp. (in: Bacteria)]
Temperature optimum: 45-55 °C (immobilized chitinase) [Bacillus sp. (in: Bacteria)]
pH stability: 5-10 (immobilized chitinase) [Bacillus sp. (in: Bacteria)]; 6-9 (free enzyme) [Bacillus sp. (in: Bacteria)]
Thermal stability: 70 °C (half life 90 min at 70°C, immobilized chitinase) [Bacillus sp. (in: Bacteria)]; 80 °C (half life 70 min at 80°C, immobilized chitinase) [Bacillus sp. (in: Bacteria)]; 90 °C (half life 60 min at 90°C, immobilized chitinase) [Bacillus sp. (in: Bacteria)]
Stability: survives 10 freezings and thawings without loss of activity. Retains 90% and 80% of its activity in presence of trypsin and rennilase respectively [Bacillus sp. (in: Bacteria)]
Storage: 4°C, 8 weeks: no loss of activity, 10 weeks: 80% of activity remains in presence of NaN3, sodium metabisulfite or NaCl, 25°C, 4 weeks: no loss of activity in presence of NaN3, sodium metabisulfite or NaCl and glycerol, 8 weeks: 75% of activity remains in presence of NaN3, sodium metabisulfite or NaCl and glycerol [Bacillus sp. (in: Bacteria)]
Purification: 16fold [Bacillus sp. (in: Bacteria)]

Kragh, K.M.; Hendriks, T.; de Jong, A.J.; Lo Schiavo, F.; Bucherna, N.; Hojrup, P.; Mikkelsen, J.D.; de Vries, S.C. Characterization of chitinases able to rescue somatic embryos of the temperature-sensitive carrot variant ts11 (1996), Plant Mol. Biol., 31, 631-645.
Organisms: Daucus carota
Localisation: extracellular
Source tissue: culture filtrate
Variants: GST fusion protein created
Subunits: x * 30000, SDS-PAGE, EP3-1, x * 29000, SDS-PAGE, EP3-3, x * 34000, SDS-PAGE, DcChitI, x * 29000, SDS-PAGE, DcChitII
Molecular weight: 26470 laser desorption mass spectrometry, EP3-1; 26490 laser desorption mass spectrometry, EP3-3; 26660 laser desorption mass spectrometry, DcChitII; 29000 x * 30000, SDS-PAGE, EP3-1, x * 29000, SDS-PAGE, EP3-3, x * 34000, SDS-PAGE, DcChitI, x * 29000, SDS-PAGE, DcChitII; 30000 x * 30000, SDS-PAGE, EP3-1, x * 29000, SDS-PAGE, EP3-3, x * 34000, SDS-PAGE, DcChitI, x * 29000, SDS-PAGE, DcChitII; 32660 laser desorption mass spectrometry, DcChitI; 34000 x * 30000, SDS-PAGE, EP3-1, x * 29000, SDS-PAGE, EP3-3, x * 34000, SDS-PAGE, DcChitI, x * 29000, SDS-PAGE, DcChitII
Organism: cv. Flakkese SG766 Trophy

Jacobson, R.L.; Schlein, Y.; Eisenberger, C.L. The biological function of sand fly and Leishmania glycosidases (2001), Med. Microbiol. Immunol., 190, 51-55.
Organisms: Crithidia fasciculata, Herpetomonas muscarum, Leishmania braziliensis, Leishmania donovani, Leishmania infantum, Leishmania major, Leptomonas seymouri, Trypanosoma lewisi
Protein: sandfly, Phlebotomus papatasi, infected [Crithidia fasciculata, Herpetomonas muscarum, Leishmania braziliensis, Leishmania donovani, Leishmania infantum, Leishmania major, Leptomonas seymouri, Trypanosoma lewisi]
Source tissue: promastigote [Leishmania major]

Schlein, Y.; Jacobosn, R.L.; Shlomai, J. Chitinase secreted by Leishmania in the sandfly vector (1991), Proc. R. Soc. Lond. B Biol. Sci., 245, 121-126.
Organisms: Crithidia fasciculata, Herpetomonas muscarum, Leishmania braziliensis, Leishmania donovani, Leishmania infantum, Leishmania major, Leptomonas seymouri, Trypanosoma lewisi
Protein: sandfly, Phlebotomus papatasi, infected [Crithidia fasciculata, Herpetomonas muscarum, Leishmania braziliensis, Leishmania donovani, Leishmania infantum, Leishmania major, Leptomonas seymouri, Trypanosoma lewisi]
Substrates and products: p-nitrophenyl-beta-D-N,N'-diacetylchitobiose + H2O -> p-nitrophenol + N,N'-diacetylchitobiose [Leishmania major]
KM: 54.7 mM for p-nitrophenyl beta-D-N,N'-diacetylchitobiose [Leishmania major]
Localisation: extracellular [Leishmania major]
Source tissue: promastigote [Leishmania major]
pH optimum: 4.5 [Leishmania major]
pH range: 4.5-5.5 [Leishmania major]

Hung, T.H.; Chang, Y.M.; Sung, H.Y.; Chang, C.T. Purification and characterization of hydrolase with chitinase and chitosanase activity from commercial stem bromelain (2002), J. Agric. Food Chem., 50, 4666-4673.
Organisms: Ananas comosus
Substrates and products: 4-methylumbelliferyl-beta-D-N,N',N''-triacetylchitotrioside + H2O -> ?; chitopentaose + H2O -> chitobiose + chitotriose + D-glucosamine; chitosan + H2O -> glucosamine + chitobiose + chitooligomers with a chain length longer than 6; chitotetraose + H2O -> chitobiose + chitotriose + D-glucosamine; colloidal chitin + H2O -> ?; glycol chitin + H2O -> N,N'-diacetylchitobiose + N,N',N''-triacetylchitotriose + N,N',N'',N'''-tetraacetylchitotetraose
Inhibitors (-): Ag+; Hg2+; N-bromosuccinimide; p-hydroxymercuribenzoate
Source tissue: stem
Subunits: dimer (2 * 15800, SDS-PAGE)
Molecular weight: 15800 Da (2 * 15800, SDS-PAGE); 31400 Da (gel filtration)
pH optimum: 3 (with chitosan as substrate); 3.5-5.5 (with colloidal chitin as substrate); 4 (with glycol chitin or 4-methylumbelliferyl-beta-D-N,N',N''-triacetylchitotrioside as substrate)
Temperature optimum: 50 °C (with chitosan or 4-methylumbelliferyl-beta-D-N,N',N''-triacetylchitotrioside as substrate); 60 °C (with glycol chitin as substrate)
pI: 6 (isoelectric focusing)

Watanabe, T.; Ariga, Y.; Sato, U.; Toratani, T.; Hashimoto, M.; Nikaidou, N.; Kezuka, Y.; Nonaka, T.; Sugiyama, J. Aromatic residues within the substrate-binding cleft of Bacillus circulans chitinase A1 are essential for hydrolysis of crystalline chitin (2003), Biochem. J., 376, 237-244.
Organisms: Niallia circulans
Substrates and products: 4-methylumbelliferyl-tri-N-acetylchitotriose + H2O -> ?; beta-chitin + H2O -> ?; carboxymethyl chitin + H2O -> ?; colloidal chitin + H2O -> ?; reduced chitopentaose + H2O -> ?
KM: 0.0005 mM for 4-methylumbelliferyl-tri-N-acetylchitotriose (37°C, pH 6, Y279F); 0.002 mM for 4-methylumbelliferyl-tri-N-acetylchitotriose (37°C, pH 6, wild-type); 0.003 mM for 4-methylumbelliferyl-tri-N-acetylchitotriose (37°C, pH 6, W433A); 0.081 mM for reduced chitopentaose (37°C, pH 6, wild-type); 0.177 mM for reduced chitopentaose (37°C, pH 6, W285A); 0.206 mM for reduced chitopentaose (37°C, pH 6, W164A)
kcat: 0.005 s-1 for 4-methylumbelliferyl-tri-N-acetylchitotriose (37°C, pH 6, W433A); 0.14 s-1 for 4-methylumbelliferyl-tri-N-acetylchitotriose (37°C, pH 6, Y279F); 9.55 s-1 for carboxymethyl chitin (37°C, pH 6, wild-type); 22.4 s-1 for 4-methylumbelliferyl-tri-N-acetylchitotriose (37°C, pH 6, wild-type); 24.1 s-1 for carboxymethyl chitin (37°C, pH 6, W164A); 25.2 s-1 for carboxymethyl chitin (37°C, pH 6, W285A); 26.9 s-1 for reduced chitopentaose (37°C, pH 6, wild-type); 35.6 s-1 for reduced chitopentaose (37°C, pH 6, W164A); 45.1 s-1 for reduced chitopentaose (37°C, pH 6, W285A)
Variants: W164A (decreased hydrolysing activity against highly crystalline beta-chitin and colloidal chitin, but enhanced activities against soluble substrates); W164A/W285A (drastically decreased activity against all substrates); W285A (decreased hydrolysing activity against highly crystalline beta-chitin and colloidal chitin, but enhanced activities against soluble substrates); W433A (drastically decreased activity against all substrates); W53A (decreased hydrolysing activity against highly crystalline beta-chitin); Y279F (drastically decreased activity against all substrates); Y56A (decreased hydrolysing activity against highly crystalline beta-chitin)
Cloning: expression in Escherichia coli
Names used: ChiA1

Fukamizo, T.; Sasaki, C.; Schelp, E.; Bortone, K.; Robertus, J.D. Kinetic properties of chitinase-1 from the fungal pathogen Coccidioides immitis (2001), Biochemistry, 40, 2448-2454.
Organisms: Coccidioides immitis
Substrates and products: 4-methylumbelliferyl beta-N,N'-diacetylchitobioside -> ?; 4-methylumbelliferyl tri-N-acetylchitotriose -> ?; chitohexaose + chitobiose -> chitooctaose + H2O; chitohexaose + H2O -> chitobiose + chitotetraose + chitotriose
kcat: 0.5 s-1 for chitohexaose (30°C)
pH optimum: 6
Cloning: expression as GST-fusion protein in Escherichia coli
Names used: CiX1

Shih, C.Y.; Khan, A.A.; Jia, S.; Wu, J.; Shih, D.S. Purification, characterization, and molecular cloning of a chitinase from the seeds of Benincasa hispida (2001), Biosci. Biotechnol. Biochem., 65, 501-509.
Organisms: Benincasa hispida
Specific activity: 6688 µmol/min/mg (after CM-Sepharose column purification step)
Source tissue: seed
Subunits: monomer (1 * 29000, PAGE and SDS-PAGE)
Molecular weight: 29000 Da (1 * 29000, PAGE and SDS-PAGE)
pH optimum: 2
pH range: 2-8 (decreasing of activity from pH 2 to pH 8)
Thermal stability: 70 °C (stable for 1 h); 80 °C (total loss of activity after 1 h)

Suzuki, K.; Sugawara, N.; Suzuki, M.; Uchiyama, T.; Katouno, F.; Nikaidou, N.; Watanabe, T. Chitinases A, B, and C1 of Serratia marcescens 2170 produced by recombinant Escherichia coli: enzymatic properties and synergism on chitin degradation (2002), Biosci. Biotechnol. Biochem., 66, 1075-1083.
Organisms: Serratia marcescens, Serratia marcescens 2170
Protein: 2170 [Serratia marcescens, Serratia marcescens 2170]
Substrates and products: chitin + H2O -> N,N'-diacetylchitobiose + N,N',N''-triacetylchitotriose + N-acetylglucosamine (isoform ChiA is the most effective enzyme toward insoluble chitin, isoform ChiC1 is the most effective enzyme toward soluble chitin, ChiA, ChiB and ChiC1 hydrolyze water-soluble chitin very efficiently but powdered chitin is a very poor substrate; product: (GlcNAc)2 is almost exclusively generated from ChiA, ChiB and ChiC1, ChiA produced as minor products GlcNAc and (GlcNAc)3, ChiB produced as minor product only (GlcNAc)3, ChiC1 produced as minor product only GlcNAc) [Serratia marcescens, Serratia marcescens 2170]; N,N',N'',N''',N'''',N'''''-hexaacetylchitohexaose + H2O -> N,N'-diacetylchitobiose + N,N',N'',N'''-tetraacetylchitotetraose + N,N',N''-triacetylchitotriose (product: ChiA almost exclusively generates (GlcNAc)2 and (GlcNAc)4, ChiB and ChiC1 generated all three products) [Serratia marcescens, Serratia marcescens 2170]
pH range: 4-10 [Serratia marcescens]
Temperature optimum: 60 °C (ChiA and ChiB) [Serratia marcescens]; 65-70 °C (ChiC1) [Serratia marcescens]
Thermal stability: 30 °C (ChiC1: 40% of activity remained, ChiA and ChiB: 10% of activity remained) [Serratia marcescens]
Cloning: expression in Escherichia coli [Serratia marcescens]

Itoh, Y.; Kawase, T.; Nikaidou, N.; Fukada, H.; Mitsutomi, M.; Watanabe, T.; Itoh, Y. Functional analysis of the chitin-binding domain of a family 19 chitinase from Streptomyces griseus HUT6037: substrate-binding affinity and cis-dominant increase of antifungal function (2002), Biosci. Biotechnol. Biochem., 66, 1084-1092.
Organisms: Streptomyces griseus, Streptomyces griseus HUT6037
Protein: HUT6037 [Streptomyces griseus, Streptomyces griseus HUT6037]
Substrates and products: chitin + H2O -> ? (soluble and colloidal chitin) [Streptomyces griseus, Streptomyces griseus HUT6037]; chitosan 7B + H2O -> ? (70% deacetylated chitin) [Streptomyces griseus, Streptomyces griseus HUT6037]; glycol chitin + H2O -> ? [Streptomyces griseus, Streptomyces griseus HUT6037]; reduced N-acetylchitopentaose + H2O -> ? [Streptomyces griseus, Streptomyces griseus HUT6037]
Variants: deletion of chitin binding domain results in a reduction of hydrolizyng activity against insoluble chitin substrates to 50% and decreases the antifungal activity of chitinase against Trichoderma reesei to less than 10% [Streptomyces griseus]
Cloning: expression in Escherichia coli [Streptomyces griseus]
Names used: ChiC [Streptomyces griseus]

Truong, N.H.; Park, S.M.; Nishizawa, Y.; Watanabe, T.; Sasaki, T.; Itoh, Y. Structure, heterologous expression, and properties of rice (Oryza sativa L.) family 19 chitinases (2003), Biosci. Biotechnol. Biochem., 67, 1063-1070.
Organisms: Oryza sativa
Substrates and products: chitin + H2O -> ? (colloidal); glycol chitin + H2O -> ?; N,N',N'',N''',N'''',N'''''-hexaacetylchitohexaose + H2O -> N,N'-diacetylchitobiose + N,N',N'',N'''-tetraacetylchitotetraose + N,N',N''-triacetylchitotriose (product: OsChia1c almost exclusively generates (GlcNAc)3 and small amounts of (GlcNAc)2 and (GlcNAc)4, OsChia2b hydrolyzes the substrate to predominantely yield (GlcNAc)2); N,N',N'',N''',N''''-pentaacetylchitopentaose + H2O -> N,N'-diacetylchitobiose + N,N',N''-triacetylchitotriose (poorly hydrolyzed by OsChia1c but efficiently hydrolyzed by OsChia2b to predominantely yield (GlcNAc)2); N,N',N'',N'''-tetraacetylchitotetraose + H2O -> 2 N,N'-diacetylchitobiose (poorly hydrolyzed by OsChia1c but efficiently hydrolyzed by OsChia2b to predominantely yield (GlcNAc)2); N,N',N''-triacetylchitotriose + H2O -> N-acetyl-D-glucosamine + N,N'-diacetylchitobiose (OsChia2b)
KM: OsChia1c: 0.9 mg/ml with colloidal chitin as substrate and 0.4 mg/ml with glycol chitin as substrate, OsChia1cDELTACBD: 1.2 mg/ml with colloidal chitin as substrate and 0.2 mg/ml with glycol chitin as substrate, OsChia2b: 1.9 mg/ml with colloidal chitin as substrate and 0.4 mg/ml with glycol chitin as substrate
Specific activity: 1.9 µmol/min/mg (OsChia1cDELTACBD with colloidal chitin as substrate); 2.1 µmol/min/mg (OsChia1c with colloidal chitin as substrate); 2.3 µmol/min/mg (OsChia2b with colloidal chitin as substrate); 52 µmol/min/mg (OsChia1c with colloidal glycol as substrate); 83 µmol/min/mg (OsChia1cDELTACBD with glycol chitin as substrate); 116 µmol/min/mg (OsChia2b with glycol chitin as substrate)
Variants: OsChia1cDELTACBD (deletion of chitosine-binding domain)
pH optimum: 4.8 (OsChia1c and OsChia1cDELTACBD); 5.2 (OsChia2b)
Temperature optimum: 65 °C
Cloning: expression in Pichia pastoris
Names used: OsChia1c; OsChia1d; OsChia2a; OsChia2b; OsChia4a

Kaomek, M.; Mizuno, K.; Fujimura, T.; Sriyotha, P.; Cairns, J.R. Cloning, expression, and characterization of an antifungal chitinase from Leucaena leucocephala de Wit (2003), Biosci. Biotechnol. Biochem., 67, 667-676.
Organisms: Leucaena leucocephala
Substrates and products: chitin + H2O -> ? (colloidal, purified and swollen chitin); chitosan -> ?; glycol chitin + H2O -> ?; p-nitrophenyl-beta-D-N,N',N''-triacetylchitotriose + H2O -> N,N',N''-triacetylchitotriose + p-nitrophenol
Specific activity: 0.057 µmol/min/mg (purified recombinant chitinase)
Source tissue: seed
Subunits: x * 32000, SDS-PAGE
Molecular weight: 32000 Da (x * 32000, SDS-PAGE)
pH optimum: 4.5
Temperature optimum: 55 °C
pI: 7.5 (isoelectric focusing)
Cloning: expression in Escherichia coli containing a N-terminal additional Met and a C-terminal His tag

Wen, C.M.; Tseng, C.S.; Cheng, C.Y.; Li, Y.K. Purification, characterization and cloning of a chitinase from Bacillus sp. NCTU2 (2002), Biotechnol. Appl. Biochem., 35, 213-219.
Organisms: Bacillus sp. (in: Bacteria), Bacillus sp. (in: Bacteria) NCTU2
Protein: NCTU2 [Bacillus sp. (in: Bacteria), Bacillus sp. (in: Bacteria) NCTU2]
Substrates and products: chitin + H2O -> N,N'-diacetylchitobiose + ? (colloidal; product: predominant product) [Bacillus sp. (in: Bacteria), Bacillus sp. (in: Bacteria) NCTU2]; chitotetraose + H2O -> 2 chitobiose [Bacillus sp. (in: Bacteria), Bacillus sp. (in: Bacteria) NCTU2]; N,N',N'',N''', N'''',N'''''-hexaacetylchitohexaose + 2 H2O -> 3 N,N'-diacetylchitobiose [Bacillus sp. (in: Bacteria)]; N,N',N'',N''',N''''-pentaacetylchitopentaose + H2O -> N-acetyl-D-glucosamine + N,N'-diacetylchitobiose + N,N',N''-triacetylchitotriose [Bacillus sp. (in: Bacteria), Bacillus sp. (in: Bacteria) NCTU2]; N,N',N''-triacetylchitotriose + H2O -> N,N'-diacetylchitobiose + N-acetyl-D-glucosamine [Bacillus sp. (in: Bacteria), Bacillus sp. (in: Bacteria) NCTU2]; partially N-acetylated chitosan + H2O -> ? (variuos degrees of acetylation) [Bacillus sp. (in: Bacteria), Bacillus sp. (in: Bacteria) NCTU2]
Metals and ions: Ca2+ [Bacillus sp. (in: Bacteria)]
Inhibitors (-): Cu2+ [Bacillus sp. (in: Bacteria)]; Hg2+ [Bacillus sp. (in: Bacteria)]
Specific activity: 312 µmol/min/mg (after Sephadex G-75 purification step) [Bacillus sp. (in: Bacteria)]
Localisation: extracellular [Bacillus sp. (in: Bacteria)]
Subunits: monomer (1 * 36500, SDS-PAGE) [Bacillus sp. (in: Bacteria)]
Molecular weight: 30000 Da (gel filtration) [Bacillus sp. (in: Bacteria)]; 36500 Da (1 * 36500, SDS-PAGE) [Bacillus sp. (in: Bacteria)]
pH optimum: 7 [Bacillus sp. (in: Bacteria)]
pH range: 5.5-9 [Bacillus sp. (in: Bacteria)]
Temperature optimum: 50-60 °C [Bacillus sp. (in: Bacteria)]
Temperature range: 37-70 °C [Bacillus sp. (in: Bacteria)]
pI: 6 (isoelectric focusing) [Bacillus sp. (in: Bacteria)]
Thermal stability: 60 °C (stable for more than 3 h) [Bacillus sp. (in: Bacteria)]
Storage: 4°C, 20 mM phosphate buffer, pH 7, more than 4 months [Bacillus sp. (in: Bacteria)]

Woo, C.J.; Park, H.D. An extracellular Bacillus sp. chitinase for the production of chitotriose as a major chitinolytic product (2003), Biotechnol. Lett., 25, 409-412.
Organisms: Bacillus sp. (in: Bacteria), Bacillus sp. (in: Bacteria) Wy22
Protein: Wy22 [Bacillus sp. (in: Bacteria), Bacillus sp. (in: Bacteria) Wy22]
Substrates and products: chitin + H2O -> chitotriose + ? (colloidal and swollen chitin; product: a major product from colloidal chitin) [Bacillus sp. (in: Bacteria), Bacillus sp. (in: Bacteria) Wy22]; chitosan + H2O -> ? [Bacillus sp. (in: Bacteria), Bacillus sp. (in: Bacteria) Wy22]; glycol chitin + H2O -> N,N',N''-triacetylchitotriose + ? (product: a major product) [Bacillus sp. (in: Bacteria), Bacillus sp. (in: Bacteria) Wy22]
KM: KM for colloidal chitin is 3 mg/ml [Bacillus sp. (in: Bacteria)]
Specific activity: 3.7 µmol/min/mg (after Sephadex G200 purification step) [Bacillus sp. (in: Bacteria)]
Localisation: extracellular [Bacillus sp. (in: Bacteria)]
Subunits: monomer (1 * 35000, SDS-PAGE) [Bacillus sp. (in: Bacteria)]
Molecular weight: 35000 Da (gel filtration) [Bacillus sp. (in: Bacteria)]
pH optimum: 5.5 [Bacillus sp. (in: Bacteria)]
Temperature optimum: 37 °C [Bacillus sp. (in: Bacteria)]

Baratto, C.M.; da Silva, M.V.; Santi, L.; Passaglia, L.; Schrank, I.S.; Vainstein, M.H.; Schrank, A. Expression and characterization of the 42 kDa chitinase of the biocontrol fungus Metarhizium anisopliae in Escherichia coli (2003), Can. J. Microbiol., 49, 723-726.
Organisms: Metarhizium anisopliae
Substrates and products: glycol chitin + H2O -> ?; N,N',N'',N'''-tetraacetylchitotetraose + H2O -> N-acetyl-D-glucosamine + ?; N,N'-diacetylchitobiose + H2O -> N-acetyl-D-glucosamine
Specific activity: 0.00032 µmol/min/mg (soluble protein fraction, N,N',N'',N'''-tetraacetylchitotetraose as substrate); 0.00037 µmol/min/mg (soluble protein fraction, N,N'-diacetylchitobiose as substrate); 0.00078 µmol/min/mg (insoluble protein fraction, N,N',N'',N'''-tetraacetylchitotetraose as substrate); 0.00135 µmol/min/mg (insoluble protein fraction, N,N'-diacetylchitobiose as substrate)
Subunits: x * 43500, SDS-PAGE
Molecular weight: 43500 Da (x * 43500, SDS-PAGE)
Cloning: expression in Escherichia coli
Names used: CHIT42

Marsh, R.S.; Moe, C.; Lomneth, R.B.; Fawcett, J.D.; Place, A. Characterization of gastrointestinal chitinase in the lizard Sceloporus undulatus garmani (Reptilia: Phrynosomatidae) (2001), Comp. Biochem. Physiol. B, 128, 675-682.
Organisms: Sceloporus undulatus garmani
Protein: reptilia: Phrynosomatidae
Substrates and products: acetyl[3H]-chitin + H2O -> ?
Source tissue: pancreas; small intestine; stomach
Subunits: x * 54000 + x * 46000, SDS-PAGE, chitinase from stomach extracts
Molecular weight: 46000 Da (x * 54000 + x * 46000, SDS-PAGE, chitinase from stomach extracts); 54000 Da (x * 54000 + x * 46000, SDS-PAGE, chitinase from stomach extracts)
pH optimum: activity is higher at pH 4.5 than pH 7.5
Temperature optimum: 25 °C (assay at)

Xia, G.; Jin, C.; Zhou, J.; Yang, S.; Zhang, S.; Jin, C. A novel chitinase having a unique mode of action from Aspergillus fumigatus YJ-407 (2001), Eur. J. Biochem., 268, 4079-4085.
Organisms: Aspergillus fumigatus, Aspergillus fumigatus YJ-407
Protein: YJ-407 [Aspergillus fumigatus, Aspergillus fumigatus YJ-407]
Substrates and products: chitin + H2O -> ? (swollen chitin, partially deacetylated chitin and lower activity towards colloidal chitin) [Aspergillus fumigatus, Aspergillus fumigatus YJ-407]; chitosan + H2O -> ? [Aspergillus fumigatus, Aspergillus fumigatus YJ-407]; glycol chitin + H2O -> ? [Aspergillus fumigatus, Aspergillus fumigatus YJ-407]
Inhibitors (-): Fe2+ [Aspergillus fumigatus]; Hg2+ [Aspergillus fumigatus]; Mn2+ [Aspergillus fumigatus]; N-bromosuccinimide [Aspergillus fumigatus]; Pb2+ [Aspergillus fumigatus]; Zn2+ [Aspergillus fumigatus]
Specific activity: 3.36 µmol/min/mg [Aspergillus fumigatus]
Subunits: x * 46000, SDS-PAGE [Aspergillus fumigatus]
Molecular weight: 46000 Da (x * 46000, SDS-PAGE) [Aspergillus fumigatus]
pH optimum: 5 [Aspergillus fumigatus]
pH range: 4-8 [Aspergillus fumigatus]
Temperature optimum: 60 °C [Aspergillus fumigatus]
pI: 6 (isoelectric focusing) [Aspergillus fumigatus]
Thermal stability: 60 °C (40% of activity after 30 min retained) [Aspergillus fumigatus]
Storage: -20 °C, lyophilized enzyme, more than 1 year without any loss in activity [Aspergillus fumigatus]

Bokma, E.; Rozeboom, H.J.; Sibbald, M.; Dijkstra, B.W.; Beintema, J.J. Expression and characterization of active site mutants of hevamine, a chitinase from the rubber tree Hevea brasiliensis (2002), Eur. J. Biochem., 269, 893-901.
Organisms: Hevea brasiliensis
Substrates and products: chitopentaose + H2O -> ?; colloidal chitin + H2O -> ?; N,N',N'',N''',N''''-pentaacetylchitopentaose + 4 H2O -> 5 N-acetyl-D-glucosamine
KM: 0.014 mM for N,N',N'',N''',N''''-pentaacetylchitopentaose (30°C, pH 4.2, Y183F); 0.016 mM for N,N',N'',N''',N''''-pentaacetylchitopentaose (30°C, pH 4.2, D125N); 0.02 mM for N,N',N'',N''',N''''-pentaacetylchitopentaose (30°C, pH 4.2, recombinant wild-type); 0.028 mM for N,N',N'',N''',N''''-pentaacetylchitopentaose (30°C, pH 4.2, purified wild-type)
kcat: 0.12 s-1 for N,N',N'',N''',N''''-pentaacetylchitopentaose (30°C, pH 4.2, Y183F); 0.28 s-1 for N,N',N'',N''',N''''-pentaacetylchitopentaose (30°C, pH 4.2, D125N); 0.61 s-1 for N,N',N'',N''',N''''-pentaacetylchitopentaose (30°C, pH 4.2, recombinant wild-type); 0.77 s-1 for N,N',N'',N''',N''''-pentaacetylchitopentaose (30°C, pH 4.2, purified wild-type)
Variants: D125A (nearly complete loss in activity); D125N (twofold lower turnover and twofold higher KM than wild-type, also active at higher pH-values); E127A (nearly complete loss in activity); Y183F (lower turnover than wild-type)
pH optimum: 3 (with chitopentaose as substrate)
Crystal structure: grown from 1.1-1.4 M ammonium sulfate or PEG3350 solutions, pH 7
Cloning: expression in Escherichia coli
Names used: hevamine

Andronopoulou, E.; Vorgias, C.E. Purification and characterization of a new hyperthermostable, allosamidin-insensitive and denaturation-resistant chitinase from the hyperthermophilic archaeon Thermococcus chitonophagus (2003), Extremophiles, 7, 43-53.
Organisms: Thermococcus chitonophagus
Substrates and products: 4-nitrophenyl beta-D-cellobioside + H2O -> 4-nitrophenol + beta-D-cellobiose; cellulose + H2O -> ?; chitin + H2O -> chitobiose + ?; chitosan + H2O -> ?; N,N',N'',N''',N'''',N''''',N''''''-heptaacetylchitoheptaose + H2O -> ?; N,N',N'',N''',N'''',N'''''-hexaacetylchitohexaose + H2O -> ?; N,N',N'',N''',N''''-pentaacetylchitopentaose + H2O -> ?; N,N',N'',N'''-tetraacetylchitotetraose + H2O -> ?; N,N',N''-triacetylchitotriose + H2O -> ?; N,N'-diacetylchitobiose + H2O -> N-acetyl-D-glucosamine; p-nitrophenyl-beta-D-cellobioside + H2O -> D-cellobiose + p-nitrophenol; p-nitrophenyl-beta-D-galactopyranoside + H2O -> D-galactopyranose + p-nitrophenol; p-nitrophenyl-beta-D-glucopyranoside + H2O -> D-glucopyranose + p-nitrophenol; p-nitrophenyl-beta-D-lactopyranoside + H2O -> D-lactopyranose + p-nitrophenol; p-nitrophenyl-beta-D-maltoside + H2O -> D-maltose + p-nitrophenol; p-nitrophenyl-beta-D-mannopyranoside + H2O -> D-mannopyranose + p-nitrophenol; p-nitrophenyl-beta-D-N,N'-diacetylchitobioside + H2O -> N,N'-diacetylchitobiose + p-nitrophenol
Inhibitors (-): dimethyl sulfoxide; guanidine hydrochloride; polyethyleneglycol 400
KM: 0.14 mM for p-nitrophenol-beta-D-N,N'-diacetylchitobioside (70°C, pH 7)
kcat: 0.0025 s-1 for chitosan; 0.003 s-1 for cellulose; 0.005 s-1 for chitin; 0.017 s-1 for p-nitrophenol-beta-D-galactopyranoside; 0.025 s-1 for p-nitrophenol-beta-D-lactopyranoside; 0.032 s-1 for p-nitrophenol-beta-D-mannopyranoside; 0.04 s-1 for 4-nitrophenol-beta-D-cellobioside; 0.07 s-1 for p-nitrophenol-beta-D-maltoside; 0.095 s-1 for p-nitrophenol-beta-D-glucopyranoside; 0.383 s-1 for p-nitrophenol-beta-D-N,N'-diacetylchitobioside (70°C, pH 7)
Specific activity: 0.25 µmol/min/mg (p-nitrophenol-beta-D-lactopyranoside or p-nitrophenol-beta-D-galactopyranoside as substrate); 0.35 µmol/min/mg (p-nitrophenol-beta-D-cellobioside as substrate); 0.63 µmol/min/mg (p-nitrophenol-beta-D-mannopyranoside as substrate); 0.96 µmol/min/mg (p-nitrophenol-beta-D-maltoside as substrate); 1.26 µmol/min/mg (p-nitrophenol-beta-D-glucopyranoside as substrate); 2.07 µmol/min/mg (p-nitrophenol-beta-D-N,N'-diacetylchitobioside as substrate as substrate); 230 µmol/min/mg (chitosan as substrate); 270 µmol/min/mg (cellulose as substrate); 310 µmol/min/mg (chitin as substrate)
Localisation: membrane (associated with the outer side of cell membrane)
Subunits: monomer (1 * 70000, SDS-PAGE)
Molecular weight: 70000 Da (1 * 70000, SDS-PAGE)
pH optimum: 7
pH range: 6-7.5
Temperature optimum: 70 °C
pI: 6 (isoelectric focusing)
pH stability: 3-9 (over 50% activity after 24 h)
Thermal stability: 90-100 °C (over 50% activity after 48 h); 110 °C (half-life of 4 h); 120 °C (half-life of 1 h)
Stability: 40% activity in presence of 1 M NaCl; in the presence of 3 M guanidine hydrochloride no activity left; in the presence of 3 M urea over 50% of initial activity left
Purification: to homogeneity
Names used: Chi70